Ligand: UCM 793
Type: synthetic organic

Targets:
1. MT1 receptor [MTNR1A] (agonist, full agonist; pKi 9.1; human; PMID 18052314)
2. MT2 receptor [MTNR1B] (agonist, full agonist; pKi 9.2; human; PMID 18052314)